MNXR121959: RXN-7575.c

Reaction: 2 malonyl-CoA (MNXM1106093) + (E)-4-coumaroyl-CoA (MNXM1363816) + 2 H(+) (MNXM1) = 2 CO2 (MNXM13) + Bis-noryangonin (MNXM16365) + 3 CoA (MNXM727276)
Mass and charge balanced.
Compounds:
- malonyl-CoA (MNXM1106093; chebi:57384), C24H33N7O19P3S, charge -5, SMILES CC(C)(COP(=O)([O-])OP(=O)([O-])OC[C@H]1O[C@@H](N2C=NC3=C2N=CN=C3N)[C@H](O)[C@@H]1OP(=O)([O-])[O-])[C@@H](O)C(=O)NCCC(=O)NCCSC(=O)CC(=O)[O-]
- (E)-4-coumaroyl-CoA (MNXM1363816; chebi:85008), C30H38N7O18P3S, charge -4, SMILES CC(C)(COP(=O)([O-])OP(=O)([O-])OC[C@H]1O[C@@H](N2C=NC3=C2N=CN=C3N)[C@H](O)[C@@H]1OP(=O)([O-])[O-])[C@@H](O)C(=O)NCCC(=O)NCCSC(=O)/C=C/C1=CC=C(O)C=C1
- H(+) (MNXM1; mnx:PROTON), H, charge 1, SMILES [H+]
- CO2 (MNXM13; chebi:16526), CO2, charge 0, SMILES O=C=O
- Bis-noryangonin (MNXM16365; chebi:29547), C13H10O4, charge 0, SMILES O=C1C=C(O)C=C(/C=C/C2=CC=C(O)C=C2)O1
- CoA (MNXM727276; chebi:57287), C21H32N7O16P3S, charge -4, SMILES CC(C)(COP(=O)([O-])OP(=O)([O-])OC[C@H]1O[C@@H](N2C=NC3=C2N=CN=C3N)[C@H](O)[C@@H]1OP(=O)([O-])[O-])[C@@H](O)C(=O)NCCC(=O)NCCS
EC numbers: 2.3.1.-; 2.3.1.M47

The same reaction in each source database:
- MetaCyc RXN-7575: 2 malonyl-CoA + (E)-4-coumaroyl-CoA + H+ => bis-noryangonin + 2 CO2 + 3 coenzyme A
- ModelSEED rxn24315 (RXN-7575.c): 2 H+ + 2 Malonyl-CoA + 4-Coumaroyl-CoA = 3 CoA + 2 CO2 + Bis-noryangonin
